dexchlorpheniramine
Homo sapiens, Comparative Toxicogenomics Database, MeSH C018904

Interactions in context:
- dexchlorpheniramine inhibits the reaction [SLC22A2 protein results in increased uptake of 4-(4-dimethylaminostyryl)-1-methylpyridinium] (PMID 21599003)
